Cisplatin
Sus scrofa, Comparative Toxicogenomics Database, MeSH D002945

Cisplatin results in increased expression of:
- CASP2, CASP3, CASP8, CASP9, MYC, TP53 (PMID 12712633)

Cisplatin results in increased activity of protein:
- CASP3, CASP8, CASP9 (PMID 20435919)
- PARP1 (PMID 25806124)

Cisplatin affects the localization of protein:
- BAX, CYCS (PMID 16316343)
- FASLG (PMID 20435919)

Cisplatin results in increased expression of mRNA:
- FAS, TNF (PMID 20435919)

Cisplatin results in decreased activity of protein:
- PPARA (PMID 16316343)

Interactions in context:
- Cisplatin inhibits the reaction [ABCB1 protein results in increased susceptibility to NSC73306] (PMID 24800945)
- AIFM1 protein affects the susceptibility to Cisplatin (PMID 15983031)
- Bezafibrate inhibits the reaction [Cisplatin affects the localization of BAX protein] (PMID 16316343)
- Bezafibrate inhibits the reaction [Cisplatin results in increased cleavage of and results in increased activity of CASP3 protein] (PMID 16316343)
- Cilastatin inhibits the reaction [Cisplatin results in increased activity of CASP3 protein] (PMID 20435919)
- [Cisplatin co-treated with EPO protein] results in increased cleavage of CASP3 protein (PMID 21497595)
- Cisplatin results in increased cleavage of and results in increased activity of CASP3 protein (PMID 16316343)
- Cilastatin inhibits the reaction [Cisplatin results in increased activity of CASP8 protein] (PMID 20435919)
- Bezafibrate inhibits the reaction [Cisplatin affects the localization of CYCS protein] (PMID 16316343)
- Cilastatin inhibits the reaction [Cisplatin affects the localization of FASLG protein] (PMID 20435919)
- Buthionine Sulfoximine inhibits the reaction [sulforaphane inhibits the reaction [Cisplatin results in decreased activity of GCLC protein]] (PMID 20732396)
- sulforaphane inhibits the reaction [Cisplatin results in decreased activity of GCLC protein] (PMID 20732396)
- Acetylcysteine inhibits the reaction [Cisplatin results in increased expression of MYC] (PMID 12712633)
- Dicumarol inhibits the reaction [sulforaphane inhibits the reaction [Cisplatin results in decreased activity of NQO1 protein]] (PMID 20732396)
- sulforaphane inhibits the reaction [Cisplatin results in decreased activity of NQO1 protein] (PMID 20732396)
- N-(oxo-5,6-dihydrophenanthridin-2-yl)-N,N-dimethylacetamide hydrochloride inhibits the reaction [Cisplatin results in increased activity of PARP1 protein] (PMID 25806124)
- Bezafibrate inhibits the reaction [Cisplatin results in decreased activity of PPARA protein] (PMID 16316343)
- Bezafibrate inhibits the reaction [[Cisplatin results in decreased activity of PPARA protein] which results in increased abundance of Fatty Acids, Nonesterified] (PMID 16316343)
- [Cisplatin results in decreased activity of PPARA protein] which results in increased abundance of Fatty Acids, Nonesterified (PMID 16316343)
- mangostin inhibits the reaction [Cisplatin results in increased expression of TP53] (PMID 20603111)

Effects on cell and tissue processes:
- 6-hydroxy-2,5,7,8-tetramethylchroman-2-carboxylic acid inhibits the reaction [Cisplatin results in increased apoptotic process], in Kidney Tubules, Cell Line (PMID 12712633)
- Acetylcysteine inhibits the reaction [Cisplatin results in increased apoptotic process], in Kidney Tubules, Cell Line (PMID 12712633)
- Cilastatin inhibits the reaction [Cisplatin results in increased apoptotic process], in Kidney Tubules, Cells, Cultured (PMID 20435919)
- Cisplatin results in increased apoptotic process, in Kidney Tubules, Cells, Cultured (PMID 20435919)
- Cisplatin results in increased apoptotic process, in Kidney Tubules, Cell Line (PMID 12712633)
- Cilastatin inhibits the reaction [Cisplatin results in decreased cell population proliferation], in Kidney Tubules, Cells, Cultured (PMID 20435919)
- Cisplatin results in decreased cell population proliferation, in Kidney Tubules, Cells, Cultured (PMID 20435919)
- Cisplatin results in increased necrotic cell death, in Kidney Tubules, Proximal, Cell Line (PMID 25806124)
- N-(oxo-5,6-dihydrophenanthridin-2-yl)-N,N-dimethylacetamide hydrochloride inhibits the reaction [Cisplatin results in increased necrotic cell death], in Kidney Tubules, Proximal, Cell Line (PMID 25806124)
- Cisplatin inhibits the reaction [ABCB1 protein promotes the reaction [NSC73306 results in increased positive regulation of cell death]], in Kidney, Epithelial Cells, Cell Line (PMID 24800945)
- Cilastatin inhibits the reaction [Cisplatin results in increased regulation of mitochondrial membrane potential], in Kidney Tubules, Cells, Cultured (PMID 20435919)
- Cisplatin results in increased regulation of mitochondrial membrane potential, in Kidney Tubules, Cells, Cultured (PMID 20435919)
